Triacylglycerol (16:0/18:1(11Z)/16:0) (cpd30563) in ModelSEED biochemistry

Formed in:
- Palmitoyl-CoA + 1,2-Diacyl-sn-glycerol (1-hexadecanoyl,2-(11Z)-octadecenoyl, 16:0/18:1(11Z)) <=> CoA + Triacylglycerol (16:0/18:1(11Z)/16:0) (rxn34799)
- 1,2-Diacyl-sn-glycerol (1-hexadecanoyl,2-(11Z)-octadecenoyl, 16:0/18:1(11Z)) + 1-(11Z)-octadecenoyl,2-hexadecanoyl-sn-glycerol 3-phosphate <=> 1-octadec-11-enoyl-sn-glycerol 3-phosphate + Triacylglycerol (16:0/18:1(11Z)/16:0) (rxn35021)
- 1,2-Diacyl-sn-glycerol (1-hexadecanoyl,2-(11Z)-octadecenoyl, 16:0/18:1(11Z)) + 1-(9Z)-octadecenoyl,2-hexadecanoyl-sn-glycerol 3-phosphate <=> 1-octadec-9-enoyl-sn-glycerol 3-phosphate + Triacylglycerol (16:0/18:1(11Z)/16:0) (rxn35022)
Consumed in:
- H2O + Triacylglycerol (16:0/18:1(11Z)/16:0) <=> H+ + Palmitate + 1,2-Diacyl-sn-glycerol (1-hexadecanoyl,2-(11Z)-octadecenoyl, 16:0/18:1(11Z)) (rxn35093)